Reaction: ADP (MNXM40333) + a reduced thioredoxin (MNXM741335) = an oxidized thioredoxin (MNXM729078) + dADP (MNXM735047) + H2O (WATER)
Mass and charge balanced.
Compounds:
- ADP (MNXM40333; chebi:456216), C10H12N5O10P2, charge -3, SMILES NC1=NC=NC2=C1N=CN2[C@@H]1O[C@H](COP(=O)([O-])OP(=O)([O-])[O-])[C@@H](O)[C@H]1O
- a reduced thioredoxin (MNXM741335; metacycM:Red-Thioredoxin), C10H14N4O4S2*4, charge 0, SMILES [*]NC(CS)C(=O)NC([*])C(=O)NC([*])C(=O)NC(CS)C([*])=O
- an oxidized thioredoxin (MNXM729078; metacycM:Ox-Thioredoxin), C10H12N4O4S2*4, charge 0, SMILES [*]NC1CSSCC(C([*])=O)NC(=O)C([*])NC(=O)C([*])NC1=O
- dADP (MNXM735047; chebi:57667), C10H12N5O9P2, charge -3, SMILES NC1=NC=NC2=C1N=CN2[C@H]1C[C@H](O)[C@@H](COP(=O)([O-])OP(=O)([O-])[O-])O1
- H2O (WATER; mnx:WATER), H2O, charge 0, SMILES [H]O[H]

The same reaction in each source database:
- MetaCyc: dADP + an oxidized thioredoxin + H2O <= ADP + a reduced thioredoxin

Names: ADP reductase; ribonucleoside-diphosphate reductase
EC numbers: 1.17.4.1 (ribonucleoside-diphosphate reductase)
Source identifiers: MetaCyc ADPREDUCT-RXN
MetaNetX MNXR146316
